Organism: Homo sapiens
Source: CellChatDB v2

Ligand -> receptor pairs (+ joins subunits):
- SCT -> SCTR (secreted signaling; KEGG: hsa04080)

Ligand-side genes: SCT (Secretin)
Receptor genes: SCTR (Secretin receptor)

Signalling family: SCT signalling